A KEGG ortholog group

Functional classification:
* KEGG Orthology (KO) > Brite Hierarchies > Protein families: metabolism > Lipid biosynthesis proteins
* Enzymes > 6. Ligases > 6.2  Forming carbon-sulfur bonds > 6.2.1  Acid-thiol ligases > 6.2.1.2  medium-chain acyl-CoA ligase
* Lipid biosynthesis proteins > Acyl-CoA ligase > Short/medium chain acyl-CoA ligase

This ortholog is acyl-activating enzyme 11/12.
KEGG ortholog K23618
Symbol: AAE11_12
EC: 6.2.1.2, 6.2.1.-

Genes in model organisms:
* Arabidopsis thaliana (thale cress): AAE12, AAE11, AT1G68270
* Oryza sativa japonica (Japanese rice): 4331500, 4347816

Cross-references:
* GO: 0047760

References:
* Shockey JM et al. Arabidopsis contains a large superfamily of acyl-activating enzymes. Phylogenetic and biochemical analysis reveals a new class of acyl-coenzyme a synthetases. Plant Physiol 132:1065-76 (2003) doi:10.1104/pp.103.020552
